iDPM21RW: Model of Dolosigranulum pigrum 83VPs KB5 (BioModels MODEL2012220003): Thiamine metabolism - Dolosigranulum pigrum
Organism: Dolosigranulum pigrum
7 reactions and 6 genes.

reaction | equation | compartment | EC | gene rule | PMID
DXPS: 1-deoxy-D-xylulose 5-phosphate synthase | Glyceraldehyde 3-phosphate + H+ + Pyruvate => CO2 + 1-deoxy-D-xylulose 5-phosphate | cytosol | 2.2.1.7 | - | -
TMN: Thiaminase | H2O + Thiamin => 4-Amino-5-hydroxymethyl-2-methylpyrimidine + 4-Methyl-5-(2-hydroxyethyl)-thiazole + H+ | cytosol | 3.5.99.2 | WP_004634898.1 or WP_004636950.1 | -
HMPK1: Hydroxymethylpyrimidine kinase (ATP) | 4-Amino-5-hydroxymethyl-2-methylpyrimidine + ATP => 4-Amino-2-methyl-5-phosphomethylpyrimidine + ADP + H+ | cytosol | 2.7.1.49 | WP_143333603.1 or WP_143333675.1 | -
PMPK: Phosphomethylpyrimidine kinase | 4-Amino-2-methyl-5-phosphomethylpyrimidine + ATP => 2-Methyl-4-amino-5-hydroxymethylpyrimidine diphosphate + ADP | cytosol | 2.7.4.7 | WP_143333603.1 or WP_143333675.1 | -
TMPPP: Thiamine-phosphate diphosphorylase | 2-Methyl-4-amino-5-hydroxymethylpyrimidine diphosphate + 4-Methyl-5-(2-phosphoethyl)-thiazole + H+ => Diphosphate + Thiamin monophosphate | cytosol | 2.5.1.3 | WP_077862386.1 or WP_143333603.1 | -
TMPK: Thiamine-phosphate kinase | ATP + Thiamin monophosphate => ADP + Thiamine diphosphate | cytosol | 2.7.4.16 | - | -
HETZK: Hydroxyethylthiazole kinase | 4-Methyl-5-(2-hydroxyethyl)-thiazole + ATP => 4-Methyl-5-(2-phosphoethyl)-thiazole + ADP + H+ | cytosol | 2.7.1.50 | WP_111950413.1 | -